Drug: Artemether (JAN/USAN/INN)
KEGG drug D02483

Properties
Formula: C16H26O5
Exact mass: 298.1780
Mol weight: 298.37

Efficacy
Antimalarial

Targets
Plasmodium falciparum ATP2C

Classification
Anatomical Therapeutic Chemical (ATC) classification > P ANTIPARASITIC PRODUCTS, INSECTICIDES AND REPELLENTS > P01 ANTIPROTOZOALS > P01B ANTIMALARIALS > P01BE Artemisinin and derivatives, plain > P01BE02 Artemether
Antimicrobials > Antiparasitics > Antmalarials > Artemisinin and derivatives

Comment
Artemisinin derivative
ATC code: P01BE02
Product (mixture): D02484<JP/US>

Cross-references
CAS: 71963-77-4
PubChem: 17396662
PDB-CCD: D8Z[PDBj]
LigandBox: D02483
NIKKAJI: J41.424G
